EC 1.10.3.18: torosachrysone 7,10'-coupling laccase

Class: Oxidoreductases (EC 1.-.-.-) > Acting on diphenols and related substances as donors (EC 1.10.-.-) > With oxygen as acceptor (EC 1.10.3.-)
Reaction catalysed:
- 4 (R)-torosachrysone + O2 = 2 phlegmacin + 2 H2O + 2 H(+)
Rhea reactions: 4 (R)-torosachrysone + O2 = 2 phlegmacin + 2 H2O + 2 H(+) (RHEA:86387)
Comments:
- The enzyme, characterized from the ascomycete fungus Talaromyces sp. F08Z-0631, catalyzes the regioselective coupling of two molecules of the phenolic compound (R)-torosachrysone at the corresponding C7 and C10' positions, forming the 7,10'-coupled dimeric product (phlegmacin).
- The reaction requires the participation of a fasciclin partner protein.
- cf. EC 1.11.2.7.
Pathways recorded on its proteins:
- Secondary metabolite biosynthesis (1)

Swiss-Prot proteins (1 in 1 organisms):
- Talaromyces sp: phlC (P0DYC3)
